uracil degradation I (reductive) (MetaCyc pathway; reactions matched in BKMS-react)

- maleimide hydrolase (EC 3.5.2.16); dihydropyrimidinase (EC 3.5.2.2) [Homo sapiens DPYS; Mus musculus Dpys; Arabidopsis thaliana PYD2]: 5,6-dihydrouracil + H2O = 3-ureidopropanoate
   note: natural substrates
   ids: KEGG R02269; MetaCyc DIHYDROPYRIMIDINASE-RXN; SABIO-RK 503; BRENDA BR22718
- dihydropyrimidine dehydrogenase (NAD+) (EC 1.3.1.1) [Escherichia coli K-12 preA, preT]; dihydropyrimidine dehydrogenase (NADP+) (EC 1.3.1.2) [Homo sapiens DPYD; Mus musculus Dpyd; Arabidopsis thaliana PYD1]: 5,6-dihydrouracil + NADP+ = uracil + NADPH + H+
   note: natural substrates
   ids: KEGG R00978; MetaCyc 1.3.1.2-RXN; SABIO-RK 471; BRENDA BR33762
- beta-ureidopropionase (EC 3.5.1.6) [Homo sapiens UPB1; Mus musculus Upb1; Arabidopsis thaliana PYD3]: 3-ureidopropanoate + H2O = beta-alanine + CO2 + NH3
   note: natural substrates
   ids: KEGG R00905; MetaCyc BETA-UREIDOPROPIONASE-RXN; SABIO-RK 461; BRENDA BR19250
Gene names in square brackets are Swiss-Prot proteins with that EC number.